Reaction: GTP = diphosphate + GTP_biomass
Not balanced or not checked.

The same reaction in each source database:
- ModelSEED: GTP = PPi + GTP_biomass

Names: R_Bc36

Source identifiers: ModelSEED rxn31143
MetaNetX MNXR179683
